A drug

[Properties]
  Component: Zinc sulfate, Iodine, Sodium iodine, Glycerin

[Efficacy]
  Disinfectant

Name of this drug: Zinc sulfate, iodine, sodium iodine and glycerin
KEGG drug D04875
Also called: Neoglycerol (TN)

[Classification]
  Therapeutic category of drugs in Japan > 2  Agents affecting individual organs > 27  Dental preparations > 279  Miscellaneous > 2790  Miscellaneous

[Comment]
  Therapeutic category: 2790
  Product: D04875<JP>

[Cross-references]
  PubChem: 17398205
